Reactions and enzymes of one metabolic pathway
- N-acylsphingosine galactosyltransferase (EC 2.4.1.47) [Homo sapiens UGT8; Mus musculus Ugt8]: UDP-alpha-D-galactose + a ceramide = UDP + a beta-D-galactosylceramide
   note: N-Acyl group can be 2-hydroxylated (see R04322).; N-Acyl group can be 2-hydroxylated.; natural substrates, generic
   ids: KEGG R01500,R06277; MetaCyc 2.4.1.47-RXN; BRENDA BR44227,BS322811
-  (EC 2.4.1); digalactosyldiacylglycerol synthase (EC 2.4.1.241) [Arabidopsis thaliana DGD1, DGD2]: Galactosylceramide + UDP-alpha-D-galactose <=> Digalactosylceramide + UDP
   note: natural substrates, generic
   ids: KEGG R04016,R06234; MetaCyc RXN-18302
- lactosylceramide alpha-2,3-sialyltransferase (EC 2.4.3.9) [Homo sapiens ST3GAL5; Mus musculus St3gal5]: CMP-sialic acid + galactosylceramide = CMP + ganglioside GM4
   note: natural substrates, generic
   ids: MetaCyc RXN-18291; BRENDA BS434635
- galactosylceramide sulfotransferase (EC 2.8.2.11) [Homo sapiens GAL3ST1; Mus musculus Gal3st1]: 3'-Phosphoadenylyl sulfate + Digalactosylceramide <=> Adenosine 3',5'-bisphosphate + Digalactosylceramide sulfate
   note: natural substrates, generic
   ids: KEGG R05105,R06122; MetaCyc RXN-18303
- galactosylceramide sulfotransferase (EC 2.8.2.11) [Homo sapiens GAL3ST1; Mus musculus Gal3st1]: 3'-phosphoadenylyl-sulfate + beta-D-galactosyl-N-acylsphingosine = adenosine 3,5'-bisphosphate + N-acyl-1-beta-D-(3-O-sulfo)-galactosyl-sphing-4-enine + H+
   note: natural substrates, generic
   ids: MetaCyc RXN-18301
Gene names in square brackets are Swiss-Prot proteins with that EC number.

Pathway: gala-series glycosphingolipids biosynthesis (MetaCyc pathway; reactions matched in BKMS-react)